MNXR177329: RXN-8824.c

Reaction: trans,trans-2,4-dihydroxy-5-methyl-6-oxo-2,4-hexadienoic acid + H2O = 2 H(+) + pyruvate + 2-methyl-3-oxopropanoate
Mass and charge balanced.
Compounds:
- trans,trans-2,4-dihydroxy-5-methyl-6-oxo-2,4-hexadienoic acid (MNXM1107604; chebi:169981), C7H8O5, charge 0, SMILES C/C(C=O)=C(O)/C=C(/O)C(=O)O
- H2O (WATER; mnx:WATER), H2O, charge 0, SMILES [H]O[H]
- H(+) (MNXM1; mnx:PROTON), H, charge 1, SMILES [H+]
- pyruvate (MNXM23; chebi:15361), C3H3O3, charge -1, SMILES CC(=O)C(=O)[O-]
- 2-methyl-3-oxopropanoate (MNXM305; chebi:57700), C4H5O3, charge -1, SMILES CC(C=O)C(=O)[O-]

The same reaction in each source database:
- ModelSEED rxn25171 (RXN-8824.c): H2O + cis,cis-2,4-Dihydroxy-5-methyl-6-oxo-2,4-hexadienoate = Pyruvate + H+ + 3-Oxo-2-methylpropanoate
